OptFlux repository model AraGEM: CTP drain
Organism: Arabidopsis thaliana
1 reaction.

1. Bc37
   CTP_c [cytosol] → CTP_biomass [biomass] + Pyrophosphate_c [cytosol]